phthiodolone (cpd16018) in ModelSEED biochemistry

formula C31H62O3, charge 0, mass 482.0

BiGG phthdl

Formed in:
- H+ + phthiocerol precursor <=> CO2 + phthiodolone (rxn10762)
Consumed in:
- NADPH + S-Adenosyl-L-methionine + phthiodolone <=> NADP + S-Adenosyl-homocysteine + phthiocerol A (rxn10700)